Pathway: pyruvate fermentation to lactate
Organism: Streptococcus pneumoniae (strain 70585)

Class: Fermentation

Sub-pathway: (S)-lactate from pyruvate
Step 1 of 1: L-lactate dehydrogenase, gene ldh (SP70585_1267), UniProt C1C7I6, EC 1.1.1.27
  (S)-lactate + NAD(+) = pyruvate + NADH + H(+) [RHEA:23444]
  Regulation: Allosterically activated by fructose 1,6-bisphosphate (FBP).
  Location: Cytoplasm
  Evidence for the pathway: by sequence model
